MNXR129979: glucuronosyltransferase

Reaction: UDP + Phloretin beta-D-glucuronide = UDP-alpha-D-glucuronate + phloretin
Not balanced or not checked.
Compounds:
- UDP (MNXM1102128; chebi:58223), C9H11N2O12P2, charge -3, SMILES O=C1C=CN([C@@H]2O[C@H](COP(=O)([O-])OP(=O)([O-])[O-])[C@@H](O)[C@H]2O)C(=O)N1
- Phloretin beta-D-glucuronide (MNXM168886; sabiorkM:25767)
- UDP-alpha-D-glucuronate (MNXM1104890; chebi:58052), C15H19N2O18P2, charge -3, SMILES O=C1C=CN([C@@H]2O[C@H](COP(=O)([O-])OP(=O)([O-])O[C@H]3O[C@H](C(=O)[O-])[C@@H](O)[C@H](O)[C@H]3O)[C@@H](O)[C@H]2O)C(=O)N1
- phloretin (MNXM3336; chebi:17276), C15H14O5, charge 0, SMILES O=C(CCC1=CC=C(O)C=C1)C1=C(O)C=C(O)C=C1O
EC numbers: 2.4.1.17 (glucuronosyltransferase)

The same reaction in each source database:
- SABIO-RK 10721: UDPglucuronate + Phloretin = UDP + Phloretin beta-D-glucuronide
